benz(a)anthracene (part 2 of 4)
Mus musculus, Comparative Toxicogenomics Database, MeSH C030935

- [Benzo(a)pyrene co-treated with benz(a)anthracene co-treated with benzo(b)fluoranthene co-treated with chrysene] results in decreased expression of CXCL13 mRNA (PMID 27858113)
- [Benzo(a)pyrene co-treated with benz(a)anthracene co-treated with benzo(b)fluoranthene co-treated with chrysene] results in decreased expression of CXCL5 mRNA (PMID 27858113)
- [Benzo(a)pyrene co-treated with benz(a)anthracene co-treated with benzo(b)fluoranthene co-treated with chrysene] results in increased expression of CXCR5 mRNA (PMID 27858113)
- [Benzo(a)pyrene co-treated with benz(a)anthracene co-treated with benzo(b)fluoranthene co-treated with chrysene] results in decreased expression of CXCR6 mRNA (PMID 27858113)
- [Benzo(a)pyrene co-treated with benz(a)anthracene co-treated with benzo(b)fluoranthene co-treated with chrysene] results in increased expression of CXCR7 mRNA (PMID 27858113)
- [Benzo(a)pyrene co-treated with benz(a)anthracene co-treated with benzo(b)fluoranthene co-treated with chrysene] results in decreased expression of CYLD mRNA (PMID 27858113)
- [Benzo(a)pyrene co-treated with benz(a)anthracene co-treated with benzo(b)fluoranthene co-treated with chrysene] results in decreased expression of CYP17A1 mRNA (PMID 27858113)
- [andrographolide co-treated with benz(a)anthracene] results in increased expression of CYP1A1 mRNA (PMID 17825862)
- [Benzo(a)pyrene co-treated with benz(a)anthracene co-treated with benzo(b)fluoranthene co-treated with chrysene] results in increased expression of CYP1A1 mRNA (PMID 27858113)
- [CYP1A1 protein co-treated with Trichloroepoxypropane] results in increased metabolism of benz(a)anthracene (PMID 8961944)
- Dactinomycin promotes the reaction [benz(a)anthracene results in increased expression of CYP1A1 mRNA] (PMID 1934297)
- EPHX1 protein promotes the reaction [CYP1A1 protein results in increased metabolism of benz(a)anthracene] (PMID 8961944)
- [fluoranthene co-treated with pyrene co-treated with benz(a)anthracene co-treated with chrysene co-treated with benzo(b)fluoranthene co-treated with benzo(k)fluoranthene co-treated with Benzo(a)pyrene] results in increased expression of CYP1A1 mRNA (PMID 7750161)
- Resveratrol inhibits the reaction [[andrographolide co-treated with benz(a)anthracene] results in increased expression of CYP1A1 mRNA] (PMID 17825862)
- [andrographolide co-treated with benz(a)anthracene] results in increased expression of CYP1A2 mRNA (PMID 17825862)
- [CYP1A2 protein co-treated with Trichloroepoxypropane] results in increased metabolism of benz(a)anthracene (PMID 8961944)
- EPHX1 protein promotes the reaction [CYP1A2 protein results in increased metabolism of benz(a)anthracene] (PMID 8961944)
- [fluoranthene co-treated with pyrene co-treated with benz(a)anthracene co-treated with chrysene co-treated with benzo(b)fluoranthene co-treated with benzo(k)fluoranthene co-treated with Benzo(a)pyrene] results in increased expression of CYP1A2 mRNA (PMID 7750161)
- [andrographolide co-treated with benz(a)anthracene] results in increased expression of CYP1B1 mRNA (PMID 17825862)
- benz(a)anthracene promotes the reaction [CYP1B1 protein results in increased metabolism of 9,10-Dimethyl-1,2-benzanthracene] (PMID 10037446, 10497882)
- [Benzo(a)pyrene co-treated with benz(a)anthracene co-treated with benzo(b)fluoranthene co-treated with chrysene] results in increased expression of CYP1B1 mRNA (PMID 27858113)
- Dehydroepiandrosterone inhibits the reaction [benz(a)anthracene promotes the reaction [CYP1B1 protein results in increased metabolism of 9,10-Dimethyl-1,2-benzanthracene]] (PMID 10497882)
- Dehydroepiandrosterone inhibits the reaction [benz(a)anthracene results in increased expression of CYP1B1 mRNA] (PMID 10497882)
- [Benzo(a)pyrene co-treated with benz(a)anthracene co-treated with benzo(b)fluoranthene co-treated with chrysene] results in increased expression of CYS1 mRNA (PMID 27858113)
- [Benzo(a)pyrene co-treated with benz(a)anthracene co-treated with benzo(b)fluoranthene co-treated with chrysene] results in increased expression of D5ERTD605E mRNA (PMID 27858113)
- [Benzo(a)pyrene co-treated with benz(a)anthracene co-treated with benzo(b)fluoranthene co-treated with chrysene] results in decreased expression of DARS1 mRNA (PMID 27858113)
- [Benzo(a)pyrene co-treated with benz(a)anthracene co-treated with benzo(b)fluoranthene co-treated with chrysene] results in increased expression of DBP mRNA (PMID 27858113)
- [Benzo(a)pyrene co-treated with benz(a)anthracene co-treated with benzo(b)fluoranthene co-treated with chrysene] results in decreased expression of DCAF12L2 mRNA (PMID 27858113)
- [Benzo(a)pyrene co-treated with benz(a)anthracene co-treated with benzo(b)fluoranthene co-treated with chrysene] results in increased expression of DCAF4 mRNA (PMID 27858113)
- [Benzo(a)pyrene co-treated with benz(a)anthracene co-treated with benzo(b)fluoranthene co-treated with chrysene] results in decreased expression of DCC mRNA (PMID 27858113)
- [Benzo(a)pyrene co-treated with benz(a)anthracene co-treated with benzo(b)fluoranthene co-treated with chrysene] results in decreased expression of DCN mRNA (PMID 27858113)
- [Benzo(a)pyrene co-treated with benz(a)anthracene co-treated with benzo(b)fluoranthene co-treated with chrysene] results in increased expression of DDAH1 mRNA (PMID 27858113)
- [Benzo(a)pyrene co-treated with benz(a)anthracene co-treated with benzo(b)fluoranthene co-treated with chrysene] results in increased expression of DDC mRNA (PMID 27858113)
- [Benzo(a)pyrene co-treated with benz(a)anthracene co-treated with benzo(b)fluoranthene co-treated with chrysene] results in increased expression of DDIAS mRNA (PMID 27858113)
- [Benzo(a)pyrene co-treated with benz(a)anthracene co-treated with benzo(b)fluoranthene co-treated with chrysene] results in increased expression of DDIT4L mRNA (PMID 27858113)
- [Benzo(a)pyrene co-treated with benz(a)anthracene co-treated with benzo(b)fluoranthene co-treated with chrysene] results in decreased expression of DDX25 mRNA (PMID 27858113)
- [Benzo(a)pyrene co-treated with benz(a)anthracene co-treated with benzo(b)fluoranthene co-treated with chrysene] results in decreased expression of DDX5 mRNA (PMID 27858113)
- [Benzo(a)pyrene co-treated with benz(a)anthracene co-treated with benzo(b)fluoranthene co-treated with chrysene] results in increased expression of DGAT2 mRNA (PMID 27858113)
- [Benzo(a)pyrene co-treated with benz(a)anthracene co-treated with benzo(b)fluoranthene co-treated with chrysene] results in decreased expression of DIAP1 mRNA (PMID 27858113)
- [Benzo(a)pyrene co-treated with benz(a)anthracene co-treated with benzo(b)fluoranthene co-treated with chrysene] results in decreased expression of DIDO1 mRNA (PMID 27858113)
- [Benzo(a)pyrene co-treated with benz(a)anthracene co-treated with benzo(b)fluoranthene co-treated with chrysene] results in increased expression of DIPK1B mRNA (PMID 27858113)
- [Benzo(a)pyrene co-treated with benz(a)anthracene co-treated with benzo(b)fluoranthene co-treated with chrysene] results in decreased expression of DNAJA1 mRNA (PMID 27858113)
- [Benzo(a)pyrene co-treated with benz(a)anthracene co-treated with benzo(b)fluoranthene co-treated with chrysene] results in decreased expression of DNAJB4 mRNA (PMID 27858113)
- [Benzo(a)pyrene co-treated with benz(a)anthracene co-treated with benzo(b)fluoranthene co-treated with chrysene] results in increased expression of DNAJC8 mRNA (PMID 27858113)
- [Particulate Matter results in increased abundance of benz(a)anthracene] which results in decreased expression of DRD1 mRNA (PMID 38739786)
- [Benzo(a)pyrene co-treated with benz(a)anthracene co-treated with benzo(b)fluoranthene co-treated with chrysene] results in increased expression of DTL mRNA (PMID 27858113)
- [Benzo(a)pyrene co-treated with benz(a)anthracene co-treated with benzo(b)fluoranthene co-treated with chrysene] results in decreased expression of DTX4 mRNA (PMID 27858113)
- [Benzo(a)pyrene co-treated with benz(a)anthracene co-treated with benzo(b)fluoranthene co-treated with chrysene] results in decreased expression of DUBR mRNA (PMID 27858113)
- [Benzo(a)pyrene co-treated with benz(a)anthracene co-treated with benzo(b)fluoranthene co-treated with chrysene] results in decreased expression of DVL3 mRNA (PMID 27858113)
- [Benzo(a)pyrene co-treated with benz(a)anthracene co-treated with benzo(b)fluoranthene co-treated with chrysene] results in decreased expression of DZIP1 mRNA (PMID 27858113)
- [Benzo(a)pyrene co-treated with benz(a)anthracene co-treated with benzo(b)fluoranthene co-treated with chrysene] results in increased expression of ECM1 mRNA (PMID 27858113)
- [Benzo(a)pyrene co-treated with benz(a)anthracene co-treated with benzo(b)fluoranthene co-treated with chrysene] results in decreased expression of EDNRB mRNA (PMID 27858113)
- [Benzo(a)pyrene co-treated with benz(a)anthracene co-treated with benzo(b)fluoranthene co-treated with chrysene] results in decreased expression of EFNB1 mRNA (PMID 27858113)
- benz(a)anthracene inhibits the reaction [EGF protein binds to EGFR protein] (PMID 6309801)
- [Benzo(a)pyrene co-treated with benz(a)anthracene co-treated with benzo(b)fluoranthene co-treated with chrysene] results in decreased expression of EHBP1 mRNA (PMID 27858113)
- [Benzo(a)pyrene co-treated with benz(a)anthracene co-treated with benzo(b)fluoranthene co-treated with chrysene] results in increased expression of EHD1 mRNA (PMID 27858113)
- [Benzo(a)pyrene co-treated with benz(a)anthracene co-treated with benzo(b)fluoranthene co-treated with chrysene] results in increased expression of EHD4 mRNA (PMID 27858113)
- [Benzo(a)pyrene co-treated with benz(a)anthracene co-treated with benzo(b)fluoranthene co-treated with chrysene] results in increased expression of EMCN mRNA (PMID 27858113)
- [Benzo(a)pyrene co-treated with benz(a)anthracene co-treated with benzo(b)fluoranthene co-treated with chrysene] results in increased expression of EML1 mRNA (PMID 27858113)
- [Benzo(a)pyrene co-treated with benz(a)anthracene co-treated with benzo(b)fluoranthene co-treated with chrysene] results in decreased expression of EPB41 mRNA (PMID 27858113)
- [Benzo(a)pyrene co-treated with benz(a)anthracene co-treated with benzo(b)fluoranthene co-treated with chrysene] results in increased expression of EPHA1 mRNA (PMID 27858113)
- [Benzo(a)pyrene co-treated with benz(a)anthracene co-treated with benzo(b)fluoranthene co-treated with chrysene] results in increased expression of EPHX1 mRNA (PMID 27858113)
- [Benzo(a)pyrene co-treated with benz(a)anthracene co-treated with benzo(b)fluoranthene co-treated with chrysene] results in increased expression of EPOR mRNA (PMID 27858113)
- [Benzo(a)pyrene co-treated with benz(a)anthracene co-treated with benzo(b)fluoranthene co-treated with chrysene] results in decreased expression of ERMN mRNA (PMID 27858113)
- [Benzo(a)pyrene co-treated with benz(a)anthracene co-treated with benzo(b)fluoranthene co-treated with chrysene] results in increased expression of EXOC4 mRNA (PMID 27858113)
- [Benzo(a)pyrene co-treated with benz(a)anthracene co-treated with benzo(b)fluoranthene co-treated with chrysene] results in increased expression of FAM107A mRNA (PMID 27858113)
- [Benzo(a)pyrene co-treated with benz(a)anthracene co-treated with benzo(b)fluoranthene co-treated with chrysene] results in decreased expression of FAM110D mRNA (PMID 27858113)
- [Benzo(a)pyrene co-treated with benz(a)anthracene co-treated with benzo(b)fluoranthene co-treated with chrysene] results in decreased expression of FAM133B mRNA (PMID 27858113)
- [Benzo(a)pyrene co-treated with benz(a)anthracene co-treated with benzo(b)fluoranthene co-treated with chrysene] results in decreased expression of FAM13C mRNA (PMID 27858113)
- [Benzo(a)pyrene co-treated with benz(a)anthracene co-treated with benzo(b)fluoranthene co-treated with chrysene] results in decreased expression of FAM20B mRNA (PMID 27858113)
- [Benzo(a)pyrene co-treated with benz(a)anthracene co-treated with benzo(b)fluoranthene co-treated with chrysene] results in decreased expression of FARP1 mRNA (PMID 27858113)
- [Benzo(a)pyrene co-treated with benz(a)anthracene co-treated with benzo(b)fluoranthene co-treated with chrysene] results in decreased expression of FASTK mRNA (PMID 27858113)
- [Benzo(a)pyrene co-treated with benz(a)anthracene co-treated with benzo(b)fluoranthene co-treated with chrysene] results in increased expression of FCER2A mRNA (PMID 27858113)
- [Benzo(a)pyrene co-treated with benz(a)anthracene co-treated with benzo(b)fluoranthene co-treated with chrysene] results in decreased expression of FGFR1OP2 mRNA (PMID 27858113)
- [Benzo(a)pyrene co-treated with benz(a)anthracene co-treated with benzo(b)fluoranthene co-treated with chrysene] results in decreased expression of FIBIN mRNA (PMID 27858113)
- [Benzo(a)pyrene co-treated with benz(a)anthracene co-treated with benzo(b)fluoranthene co-treated with chrysene] results in increased expression of FIG4 mRNA (PMID 27858113)
- [Benzo(a)pyrene co-treated with benz(a)anthracene co-treated with benzo(b)fluoranthene co-treated with chrysene] results in increased expression of FIGNL1 mRNA (PMID 27858113)
- [Benzo(a)pyrene co-treated with benz(a)anthracene co-treated with benzo(b)fluoranthene co-treated with chrysene] results in decreased expression of FKBP1A mRNA (PMID 27858113)
- [Benzo(a)pyrene co-treated with benz(a)anthracene co-treated with benzo(b)fluoranthene co-treated with chrysene] results in decreased expression of FLII mRNA (PMID 27858113)
- [Benzo(a)pyrene co-treated with benz(a)anthracene co-treated with benzo(b)fluoranthene co-treated with chrysene] results in decreased expression of FMO1 mRNA (PMID 27858113)
- [Benzo(a)pyrene co-treated with benz(a)anthracene co-treated with benzo(b)fluoranthene co-treated with chrysene] results in decreased expression of FMR1 mRNA (PMID 27858113)
- [Benzo(a)pyrene co-treated with benz(a)anthracene co-treated with benzo(b)fluoranthene co-treated with chrysene] results in decreased expression of FNDC1 mRNA (PMID 27858113)
- [Benzo(a)pyrene co-treated with benz(a)anthracene co-treated with benzo(b)fluoranthene co-treated with chrysene] results in increased expression of FOXF1 mRNA (PMID 27858113)
- [Benzo(a)pyrene co-treated with benz(a)anthracene co-treated with benzo(b)fluoranthene co-treated with chrysene] results in decreased expression of FOXS1 mRNA (PMID 27858113)
- [Benzo(a)pyrene co-treated with benz(a)anthracene co-treated with benzo(b)fluoranthene co-treated with chrysene] results in decreased expression of FRG1 mRNA (PMID 27858113)
- [Benzo(a)pyrene co-treated with benz(a)anthracene co-treated with benzo(b)fluoranthene co-treated with chrysene] results in decreased expression of FRMD4B mRNA (PMID 27858113)
- [Benzo(a)pyrene co-treated with benz(a)anthracene co-treated with benzo(b)fluoranthene co-treated with chrysene] results in decreased expression of FSCN3 mRNA (PMID 27858113)
- [Benzo(a)pyrene co-treated with benz(a)anthracene co-treated with benzo(b)fluoranthene co-treated with chrysene] results in decreased expression of GAB3 mRNA (PMID 27858113)
- [Benzo(a)pyrene co-treated with benz(a)anthracene co-treated with benzo(b)fluoranthene co-treated with chrysene] results in increased expression of GAS6 mRNA (PMID 27858113)
- [Benzo(a)pyrene co-treated with benz(a)anthracene co-treated with benzo(b)fluoranthene co-treated with chrysene] results in increased expression of GASK1B mRNA (PMID 27858113)
- [Benzo(a)pyrene co-treated with benz(a)anthracene co-treated with benzo(b)fluoranthene co-treated with chrysene] results in decreased expression of GATA2 mRNA (PMID 27858113)
- [Benzo(a)pyrene co-treated with benz(a)anthracene co-treated with benzo(b)fluoranthene co-treated with chrysene] results in increased expression of GCGR mRNA (PMID 27858113)
- [Benzo(a)pyrene co-treated with benz(a)anthracene co-treated with benzo(b)fluoranthene co-treated with chrysene] results in decreased expression of GCM1 mRNA (PMID 27858113)
- [Benzo(a)pyrene co-treated with benz(a)anthracene co-treated with benzo(b)fluoranthene co-treated with chrysene] results in increased expression of GDF15 mRNA (PMID 27858113)
- [Benzo(a)pyrene co-treated with benz(a)anthracene co-treated with benzo(b)fluoranthene co-treated with chrysene] results in decreased expression of GFRA4 mRNA (PMID 27858113)
- [Benzo(a)pyrene co-treated with benz(a)anthracene co-treated with benzo(b)fluoranthene co-treated with chrysene] results in decreased expression of GJB1 mRNA (PMID 27858113)
- [Benzo(a)pyrene co-treated with benz(a)anthracene co-treated with benzo(b)fluoranthene co-treated with chrysene] results in increased expression of GLIS2 mRNA (PMID 27858113)
- [Benzo(a)pyrene co-treated with benz(a)anthracene co-treated with benzo(b)fluoranthene co-treated with chrysene] results in increased expression of GMNN mRNA (PMID 27858113)
- benz(a)anthracene inhibits the reaction [Dehydroepiandrosterone results in increased activity of GPD1 protein] (PMID 10497882)
- [Benzo(a)pyrene co-treated with benz(a)anthracene co-treated with benzo(b)fluoranthene co-treated with chrysene] results in decreased expression of GPIHBP1 mRNA (PMID 27858113)
- [Benzo(a)pyrene co-treated with benz(a)anthracene co-treated with benzo(b)fluoranthene co-treated with chrysene] results in increased expression of GPR4 mRNA (PMID 27858113)
- [Benzo(a)pyrene co-treated with benz(a)anthracene co-treated with benzo(b)fluoranthene co-treated with chrysene] results in decreased expression of GPRIN3 mRNA (PMID 27858113)
- [Benzo(a)pyrene co-treated with benz(a)anthracene co-treated with benzo(b)fluoranthene co-treated with chrysene] results in decreased expression of GRB10 mRNA (PMID 27858113)
- [Benzo(a)pyrene co-treated with benz(a)anthracene co-treated with benzo(b)fluoranthene co-treated with chrysene] results in increased expression of GREB1 mRNA (PMID 27858113)
- [Benzo(a)pyrene co-treated with benz(a)anthracene co-treated with benzo(b)fluoranthene co-treated with chrysene] results in decreased expression of GRIFIN mRNA (PMID 27858113)
- [Benzo(a)pyrene co-treated with benz(a)anthracene co-treated with benzo(b)fluoranthene co-treated with chrysene] results in decreased expression of GRP mRNA (PMID 27858113)
- [Benzo(a)pyrene co-treated with benz(a)anthracene co-treated with benzo(b)fluoranthene co-treated with chrysene] results in increased expression of GVIN1 mRNA (PMID 27858113)
- [Benzo(a)pyrene co-treated with benz(a)anthracene co-treated with benzo(b)fluoranthene co-treated with chrysene] results in decreased expression of GZMA mRNA (PMID 27858113)
- [Benzo(a)pyrene co-treated with benz(a)anthracene co-treated with benzo(b)fluoranthene co-treated with chrysene] results in decreased expression of H13 mRNA (PMID 27858113)
- [Benzo(a)pyrene co-treated with benz(a)anthracene co-treated with benzo(b)fluoranthene co-treated with chrysene] results in increased expression of H1F2 mRNA (PMID 27858113)
- [Benzo(a)pyrene co-treated with benz(a)anthracene co-treated with benzo(b)fluoranthene co-treated with chrysene] results in decreased expression of H1F4 mRNA (PMID 27858113)
- [Benzo(a)pyrene co-treated with benz(a)anthracene co-treated with benzo(b)fluoranthene co-treated with chrysene] results in increased expression of H2BC14 mRNA (PMID 27858113)
- [Benzo(a)pyrene co-treated with benz(a)anthracene co-treated with benzo(b)fluoranthene co-treated with chrysene] results in decreased expression of H2-M2 mRNA (PMID 27858113)
- [Benzo(a)pyrene co-treated with benz(a)anthracene co-treated with benzo(b)fluoranthene co-treated with chrysene] results in increased expression of H2-OA mRNA (PMID 27858113)
- [Benzo(a)pyrene co-treated with benz(a)anthracene co-treated with benzo(b)fluoranthene co-treated with chrysene] results in increased expression of H2-OB mRNA (PMID 27858113)
- [Benzo(a)pyrene co-treated with benz(a)anthracene co-treated with benzo(b)fluoranthene co-treated with chrysene] results in increased expression of H2-Q10 mRNA (PMID 27858113)
- [Benzo(a)pyrene co-treated with benz(a)anthracene co-treated with benzo(b)fluoranthene co-treated with chrysene] results in increased expression of H3C15 mRNA (PMID 27858113)
- [Benzo(a)pyrene co-treated with benz(a)anthracene co-treated with benzo(b)fluoranthene co-treated with chrysene] results in decreased expression of H4C3 mRNA (PMID 27858113)
- [Benzo(a)pyrene co-treated with benz(a)anthracene co-treated with benzo(b)fluoranthene co-treated with chrysene] results in decreased expression of HC mRNA (PMID 27858113)
- [Benzo(a)pyrene co-treated with benz(a)anthracene co-treated with benzo(b)fluoranthene co-treated with chrysene] results in decreased expression of HEATR1 mRNA (PMID 27858113)
- [Benzo(a)pyrene co-treated with benz(a)anthracene co-treated with benzo(b)fluoranthene co-treated with chrysene] results in increased expression of HIC1 mRNA (PMID 27858113)
- [Benzo(a)pyrene co-treated with benz(a)anthracene co-treated with benzo(b)fluoranthene co-treated with chrysene] results in decreased expression of HILPDA mRNA (PMID 27858113)
- [Benzo(a)pyrene co-treated with benz(a)anthracene co-treated with benzo(b)fluoranthene co-treated with chrysene] results in increased expression of HLF mRNA (PMID 27858113)
- [Benzo(a)pyrene co-treated with benz(a)anthracene co-treated with benzo(b)fluoranthene co-treated with chrysene] results in decreased expression of HMCN1 mRNA (PMID 27858113)
- [Benzo(a)pyrene co-treated with benz(a)anthracene co-treated with benzo(b)fluoranthene co-treated with chrysene] results in decreased expression of HMGB1 mRNA (PMID 27858113)
- [Benzo(a)pyrene co-treated with benz(a)anthracene co-treated with benzo(b)fluoranthene co-treated with chrysene] results in decreased expression of HMGB1-PS7 mRNA (PMID 27858113)
- [Benzo(a)pyrene co-treated with benz(a)anthracene co-treated with benzo(b)fluoranthene co-treated with chrysene] results in decreased expression of HMGN5 mRNA (PMID 27858113)
- [Benzo(a)pyrene co-treated with benz(a)anthracene co-treated with benzo(b)fluoranthene co-treated with chrysene] results in decreased expression of HNRNPF mRNA (PMID 27858113)
- [Benzo(a)pyrene co-treated with benz(a)anthracene co-treated with benzo(b)fluoranthene co-treated with chrysene] results in increased expression of HPS1 mRNA (PMID 27858113)
- [Benzo(a)pyrene co-treated with benz(a)anthracene co-treated with benzo(b)fluoranthene co-treated with chrysene] results in decreased expression of HSPA1A mRNA (PMID 27858113)
- [Benzo(a)pyrene co-treated with benz(a)anthracene co-treated with benzo(b)fluoranthene co-treated with chrysene] results in increased expression of HTATIP2 mRNA (PMID 27858113)
- [Benzo(a)pyrene co-treated with benz(a)anthracene co-treated with benzo(b)fluoranthene co-treated with chrysene] results in decreased expression of HTATSF1 mRNA (PMID 27858113)
- [Benzo(a)pyrene co-treated with benz(a)anthracene co-treated with benzo(b)fluoranthene co-treated with chrysene] results in increased expression of HUNK mRNA (PMID 27858113)
- [Benzo(a)pyrene co-treated with benz(a)anthracene co-treated with benzo(b)fluoranthene co-treated with chrysene] results in increased expression of ICA1 mRNA (PMID 27858113)
- [Benzo(a)pyrene co-treated with benz(a)anthracene co-treated with benzo(b)fluoranthene co-treated with chrysene] results in increased expression of ID1 mRNA (PMID 27858113)
- [Benzo(a)pyrene co-treated with benz(a)anthracene co-treated with benzo(b)fluoranthene co-treated with chrysene] results in increased expression of IER5 mRNA (PMID 27858113)
- [Benzo(a)pyrene co-treated with benz(a)anthracene co-treated with benzo(b)fluoranthene co-treated with chrysene] results in increased expression of IFITM6 mRNA (PMID 27858113)
- [Benzo(a)pyrene co-treated with benz(a)anthracene co-treated with benzo(b)fluoranthene co-treated with chrysene] results in increased expression of IGHM mRNA (PMID 27858113)
- [Benzo(a)pyrene co-treated with benz(a)anthracene co-treated with benzo(b)fluoranthene co-treated with chrysene] results in increased expression of IGKV3-4 mRNA (PMID 27858113)
- [Benzo(a)pyrene co-treated with benz(a)anthracene co-treated with benzo(b)fluoranthene co-treated with chrysene] results in decreased expression of IGSF3 mRNA (PMID 27858113)
- [Benzo(a)pyrene co-treated with benz(a)anthracene co-treated with benzo(b)fluoranthene co-treated with chrysene] results in decreased expression of IKZF4 mRNA (PMID 27858113)
- [Benzo(a)pyrene co-treated with benz(a)anthracene co-treated with benzo(b)fluoranthene co-treated with chrysene] results in decreased expression of IL18R1 mRNA (PMID 27858113)
- [Benzo(a)pyrene co-treated with benz(a)anthracene co-treated with benzo(b)fluoranthene co-treated with chrysene] results in decreased expression of ILF2 mRNA (PMID 27858113)
- [Benzo(a)pyrene co-treated with benz(a)anthracene co-treated with benzo(b)fluoranthene co-treated with chrysene] results in decreased expression of ILRUN mRNA (PMID 27858113)
- [Benzo(a)pyrene co-treated with benz(a)anthracene co-treated with benzo(b)fluoranthene co-treated with chrysene] results in increased expression of INKA2 mRNA (PMID 27858113)
- [Benzo(a)pyrene co-treated with benz(a)anthracene co-treated with benzo(b)fluoranthene co-treated with chrysene] results in decreased expression of INO80B mRNA (PMID 27858113)
- [Benzo(a)pyrene co-treated with benz(a)anthracene co-treated with benzo(b)fluoranthene co-treated with chrysene] results in increased expression of IRAG2 mRNA (PMID 27858113)
- [Benzo(a)pyrene co-treated with benz(a)anthracene co-treated with benzo(b)fluoranthene co-treated with chrysene] results in decreased expression of IRF2BPL mRNA (PMID 27858113)
- [Benzo(a)pyrene co-treated with benz(a)anthracene co-treated with benzo(b)fluoranthene co-treated with chrysene] results in decreased expression of ITGA1 mRNA (PMID 27858113)
- [Benzo(a)pyrene co-treated with benz(a)anthracene co-treated with benzo(b)fluoranthene co-treated with chrysene] results in decreased expression of ITGA7 mRNA (PMID 27858113)
- [Benzo(a)pyrene co-treated with benz(a)anthracene co-treated with benzo(b)fluoranthene co-treated with chrysene] results in increased expression of KANK4 mRNA (PMID 27858113)
- [Benzo(a)pyrene co-treated with benz(a)anthracene co-treated with benzo(b)fluoranthene co-treated with chrysene] results in increased expression of KCNE3 mRNA (PMID 27858113)
- [Benzo(a)pyrene co-treated with benz(a)anthracene co-treated with benzo(b)fluoranthene co-treated with chrysene] results in decreased expression of KIF26B mRNA (PMID 27858113)
- [Benzo(a)pyrene co-treated with benz(a)anthracene co-treated with benzo(b)fluoranthene co-treated with chrysene] results in decreased expression of KITL mRNA (PMID 27858113)
- [Benzo(a)pyrene co-treated with benz(a)anthracene co-treated with benzo(b)fluoranthene co-treated with chrysene] results in increased expression of KLHL5 mRNA (PMID 27858113)
- [Benzo(a)pyrene co-treated with benz(a)anthracene co-treated with benzo(b)fluoranthene co-treated with chrysene] results in increased expression of KLHL6 mRNA (PMID 27858113)
- [Benzo(a)pyrene co-treated with benz(a)anthracene co-treated with benzo(b)fluoranthene co-treated with chrysene] results in decreased expression of KLK1B27 mRNA (PMID 27858113)
- [Benzo(a)pyrene co-treated with benz(a)anthracene co-treated with benzo(b)fluoranthene co-treated with chrysene] results in decreased expression of KLRA1 mRNA (PMID 27858113)
- [Benzo(a)pyrene co-treated with benz(a)anthracene co-treated with benzo(b)fluoranthene co-treated with chrysene] results in decreased expression of KLRA15 mRNA (PMID 27858113)
- [Benzo(a)pyrene co-treated with benz(a)anthracene co-treated with benzo(b)fluoranthene co-treated with chrysene] results in decreased expression of KLRA16 mRNA (PMID 27858113)
- [Benzo(a)pyrene co-treated with benz(a)anthracene co-treated with benzo(b)fluoranthene co-treated with chrysene] results in decreased expression of KLRA22 mRNA (PMID 27858113)
- [Benzo(a)pyrene co-treated with benz(a)anthracene co-treated with benzo(b)fluoranthene co-treated with chrysene] results in decreased expression of KLRA4 mRNA (PMID 27858113)
- [Benzo(a)pyrene co-treated with benz(a)anthracene co-treated with benzo(b)fluoranthene co-treated with chrysene] results in decreased expression of KLRA8 mRNA (PMID 27858113)
- [Benzo(a)pyrene co-treated with benz(a)anthracene co-treated with benzo(b)fluoranthene co-treated with chrysene] results in decreased expression of KMT2D mRNA (PMID 27858113)
- [Benzo(a)pyrene co-treated with benz(a)anthracene co-treated with benzo(b)fluoranthene co-treated with chrysene] results in decreased expression of KMT5B mRNA (PMID 27858113)
